Reaction class: C1b-C1x:C6a+*-*+C1z:C5a-C1y; C5a-C1y:S2a+*-*+C1x:C1b+O5a-C1x+O7x; O5a-O7x:*-C7x:C5a-C1y
KEGG reaction class RC02924 (atom-type changes at the reaction centre, the different atoms and the matched atoms)

## Substrate-product pairs
* Malonyl-CoA / 6,8a-Seco-6,8a-deoxy-5-oxoavermectin ''2b'' aglycone
* Malonyl-CoA / 6,8a-Seco-6,8a-deoxy-5-oxoavermectin ''1b'' aglycone
* Malonyl-CoA / 6,8a-Seco-6,8a-deoxy-5-oxoavermectin ''2a'' aglycone
* Malonyl-CoA / 6,8a-Seco-6,8a-deoxy-5-oxoavermectin ''1a'' aglycone

## Reactions
* 2-Methylbutanoyl-CoA + 5 Methylmalonyl-CoA + 7 Malonyl-CoA + 9 NADPH + 9 H+ <=> 6,8a-Seco-6,8a-deoxy-5-oxoavermectin ''2a'' aglycone + 12 CO2 + 13 CoA + 5 H2O + 9 NADP+ (R06480)
* 2-Methylbutanoyl-CoA + 5 Methylmalonyl-CoA + 7 Malonyl-CoA + 9 NADPH + 9 H+ <=> 6,8a-Seco-6,8a-deoxy-5-oxoavermectin ''1a'' aglycone + 12 CO2 + 13 CoA + 6 H2O + 9 NADP+ (R06481)
* 2-Methylpropanoyl-CoA + 5 Methylmalonyl-CoA + 7 Malonyl-CoA + 9 NADPH + 9 H+ <=> 6,8a-Seco-6,8a-deoxy-5-oxoavermectin ''2b'' aglycone + 12 CO2 + 13 CoA + 5 H2O + 9 NADP+ (R06482)
* 2-Methylpropanoyl-CoA + 5 Methylmalonyl-CoA + 7 Malonyl-CoA + 9 NADPH + 9 H+ <=> 6,8a-Seco-6,8a-deoxy-5-oxoavermectin ''1b'' aglycone + 12 CO2 + 13 CoA + 6 H2O + 9 NADP+ (R06483)

## Pathways
* Biosynthesis of secondary metabolites (rn01110)

## Orthologs
* avermectin polyketide synthase AveA1 (K14371)
* avermectin polyketide synthase AveA2 (K24567)
* avermectin polyketide synthase AveA3 (K24568)
* avermectin polyketide synthase AveA4 (K24569)
